9alpha-Copalyl diphosphate
KEGG compound C11902
Also called: syn-Copalyl diphosphate

## Properties
Formula: C20H36O7P2
Exact mass: 450.1936
Mol weight: 450.44

## Reactions
Geranylgeranyl diphosphate <=> 9alpha-Copalyl diphosphate (R06312, EC 5.5.1.14)
9alpha-Copalyl diphosphate + H2O <=> Aphidicolan-16beta-ol + Diphosphate (R06313, EC 4.2.3.42)
9alpha-Copalyl diphosphate <=> Aphidicol-16-ene (R06314)
9alpha-Copalyl diphosphate <=> Aphidicol-15-ene (R06315)
9alpha-Copalyl diphosphate <=> Stemar-13-ene + Diphosphate (R09115, EC 4.2.3.33)
9alpha-Copalyl diphosphate <=> Stemod-13(17)-ene + Diphosphate (R09116, EC 4.2.3.34)
9alpha-Copalyl diphosphate <=> 9beta-Pimara-7,15-diene + Diphosphate (R09117, EC 4.2.3.35)
9alpha-Copalyl diphosphate <=> (12E)-9alpha-Labda-8(17),12,14-triene + Diphosphate (R09899, EC 4.2.3.99)

## Pathways
Diterpenoid biosynthesis (map00904)
Biosynthesis of secondary metabolites (map01110)

## Classification
Lipids > PR  Prenol lipids > PR01 Isoprenoids > PR0104 C20 isoprenoids (diterpenes) > PR010403 Labdane and halimane diterpenoids
Phytochemical compounds > Terpenoids > Diterpenoids (C20) > Labdanes

## Cross-references
PubChem: 14064
ChEBI: 29739
LIPIDMAPS: LMPR0104030003
KNApSAcK: C00000899
J-GLOBAL: J1.556.818F
